RHEA:48256: (2S)-2-methylbutanoyl-CoA + oxidized [electron-transfer flavoprotein] + H(+) = (2E)-2-methylbut-2-enoyl-CoA + reduced [electron-transfer flavoprotein]

Left side:
- (2S)-2-methylbutanoyl-CoA [(S)-2-methylbutanoyl-CoA(4−)]: CHEBI:88166; formula C26H40N7O17P3S, charge -4; SMILES CC[C@H](C)C(=O)SCCNC(=O)CCNC(=O)[C@H](O)C(C)(C)COP(=O)([O-])OP(=O)([O-])OC[C@H]1O[C@@H](n2cnc3c(N)ncnc32)[C@H](O)[C@@H]1OP(=O)([O-])[O-]
- oxidized [electron-transfer flavoprotein]: GENERIC:10685; reactive part FAD (CHEBI:57692)
- H(+) [hydron]: CHEBI:15378; formula H, charge 1; SMILES [H+]
Right side:
- (2E)-2-methylbut-2-enoyl-CoA [2-methylcrotonoyl-CoA(4−)]: CHEBI:57337; formula C26H38N7O17P3S, charge -4; SMILES C/C=C(\C)C(=O)SCCNC(=O)CCNC(=O)[C@H](O)C(C)(C)COP(=O)([O-])OP(=O)([O-])OC[C@H]1O[C@@H](n2cnc3c(N)ncnc32)[C@H](O)[C@@H]1OP(=O)([O-])[O-]
- reduced [electron-transfer flavoprotein]: GENERIC:10686; reactive part FADH2 (CHEBI:58307)
Reaction SMILES (left to right): CC[C@H](C)C(=O)SCCNC(=O)CCNC(=O)[C@H](O)C(C)(C)COP(=O)([O-])OP(=O)([O-])OC[C@H]1O[C@@H](N2C=NC3=C2N=CN=C3N)[C@H](O)[C@@H]1OP(=O)([O-])[O-].CC1=CC2=C(C=C1C)N(C[C@H](O)[C@H](O)[C@H](O)COP(=O)([O-])OP(=O)([O-])OC[C@H]1O[C@@H](N3C=NC4=C3N=CN=C4N)[C@H](O)[C@@H]1O)C1=NC(=O)[N-]C(=O)C1=N2.[H+]>>C/C=C(\C)C(=O)SCCNC(=O)CCNC(=O)[C@H](O)C(C)(C)COP(=O)([O-])OP(=O)([O-])OC[C@H]1O[C@@H](N2C=NC3=C2N=CN=C3N)[C@H](O)[C@@H]1OP(=O)([O-])[O-].CC1=CC2=C(C=C1C)N(C[C@H](O)[C@H](O)[C@H](O)COP(=O)([O-])OP(=O)([O-])OC[C@H]1O[C@@H](N3C=NC4=C3N=CN=C4N)[C@H](O)[C@@H]1O)C1=C(N2)C(=O)NC(=O)N1
Status: approved, chemically balanced.
Gene Ontology function: GO:0003853 short-chain 2-methyl fatty acyl-CoA dehydrogenase activity
Cross-references: MetaCyc 2-METHYLACYL-COA-DEHYDROGENASE-RXN
Specific form of: 2-methylbutanoyl-CoA + oxidized [electron-transfer flavoprotein] + H(+) = (2E)-2-methylbut-2-enoyl-CoA + reduced [electron-transfer flavoprotein] (RHEA:43780)

Enzymes curated in Swiss-Prot (9 proteins, 6 organisms):
- Homo sapiens (Human): ACADSB, Short/branched chain specific acyl-CoA dehydrogenase, mitochondrial (P45954; physiological direction left-to-right; experimental; PMID:11013134, PMID:12855692, PMID:7698750); ACAD8, Isobutyryl-CoA dehydrogenase, mitochondrial (Q9UKU7; physiological direction left-to-right; experimental; PMID:11013134, PMID:12359132)
- Rattus norvegicus (Rat): Acadsb, Short/branched chain specific acyl-CoA dehydrogenase, mitochondrial (P70584; physiological direction left-to-right; experimental; PMID:12855692, PMID:6874697, PMID:8660691)
- Bos taurus (Bovine): ACAD8, Isobutyryl-CoA dehydrogenase, mitochondrial (Q0NXR6; physiological direction left-to-right; by similarity); ACADSB, Short/branched chain specific acyl-CoA dehydrogenase, mitochondrial (Q5EAD4; physiological direction left-to-right; by similarity)
- Dictyostelium discoideum (Social amoeba): acad8, Isobutyryl-CoA dehydrogenase, mitochondrial (Q54IM8; physiological direction left-to-right; by similarity)
- Mus musculus (Mouse): Acad8, Isobutyryl-CoA dehydrogenase, mitochondrial (Q9D7B6; physiological direction left-to-right; by similarity); Acadsb, Short/branched chain specific acyl-CoA dehydrogenase, mitochondrial (Q9DBL1; physiological direction left-to-right; by similarity)
- Pongo abelii (Sumatran orangutan) (Pongo pygmaeus abelii): ACADSB, Short/branched chain specific acyl-CoA dehydrogenase, mitochondrial (Q5RF40; physiological direction left-to-right; by similarity)

Literature: PMID:6874697, PMID:11013134, PMID:7698750
